A KEGG ortholog group

Name of this ortholog: tektin-3
KEGG ortholog K18630
Symbol: TEKT3

## Genes in model organisms
- Homo sapiens (human): TEKT3
- Drosophila melanogaster (fruit fly): CG17450, CG32819, CG32820
- Rattus norvegicus (rat): Tekt3
